Reaction: sn-glycerol 3-phosphate (MNXM66) + indole (MNXM735090) = (1S,2R)-1-C-(indol-3-yl)glycerol 3-phosphate (MNXM730763)
Not balanced or not checked.

The same reaction in each source database:
- ModelSEED: 2 H+ + Indoleglycerol phosphate = Glycerol-3-phosphate + indol

Names: RXN-1407.c; RXN-1407; rxn1085_v

Source identifiers: ModelSEED rxn28251, ModelSEED rxn33531
MetaNetX MNXR178235
